Drug: Oxapium iodide (JP17/INN)
KEGG drug D01815
Also called: Espalexan (TN)

Properties
  Formula: C22H34NO2. I
  Exact mass: 471.1634
  Mol weight: 471.4153

Efficacy
  Antispasmodic, Muscarinic acetylcholine receptor antagonist

Pathways of the targets
  Neuroactive ligand-receptor interaction (hsa04080)
  Cholinergic synapse (hsa04725)
  Gastric acid secretion (hsa04971)

Interactions
  Drug interaction

Class
  Neuropsychiatric agent
  DG01491  Muscarinic cholinergic receptor antagonist
  Gastrointestinal agent
  DG01975  Agents for peptic ulcer

Classification
  Target-based classification of drugs > G Protein-coupled receptors > Rhodopsin family > Acetylcholine (muscarinic) > CHRM
  Drugs listed in the Japanese Pharmacopoeia > Chemicals

Comment
  Quaternary ammonium compound

Cross-references
  CAS: 6577-41-9
  PubChem: 7848877
  ChEBI: 31942
  ChEMBL: CHEMBL2107009
  LigandBox: D01815
  NIKKAJI: J327.469A
